Organism: Mus musculus
Source: TRRUST v2
Content: regulatory links found by sentence-based text mining and checked by hand

Activated targets (1):
- Chst11 (carbohydrate sulfotransferase 11): PMID 25511584

Transcription factor: Bmp4 (bone morphogenetic protein 4)
